A biochemical reaction

Equation
5-Bromo-L-tryptophan + NADPH + Bromide + Oxygen + H+ <=> 5,7-Dibromo-L-tryptophan + NADP+ + 2 H2O

Substrate-product pairs
5-Bromo-L-tryptophan / 5,7-Dibromo-L-tryptophan (RC00949)

Pathways
Biosynthesis of various other secondary metabolites (map00997)
Metabolic pathways (map01100)
Biosynthesis of secondary metabolites (map01110)

Modules
Aetokthonotoxin biosynthesis, tryptophan => aetokthonotoxin (M01073)

Name of this reaction: 5-bromo-L-tryptophan:NADPH oxidoreductase (7-brominating)
KEGG reaction R13744

Orthologs
tryptophan 5-brominase (NADPH) (aetF, K28723)

References
Adak S et al. From Tryptophan to Toxin: Nature's Convergent Biosynthetic Strategy to Aetokthonotoxin. J Am Chem Soc 144:2861-2866 (2022) PMID:35142504
